Complex: ProTalpha C8 complex
Species: Homo sapiens
Database: CORUM
Synonyms: PTMA-ANP32A-ANP32B-RAB11A complex
Functions: cell population proliferation; negative regulation of apoptotic process
Cell line: proliferating FT Jurkat cells
Purification: cross-linking study; mass spectrometry studies of complexes
Reference: PMID 29106904

Subunits (4):
- ANP32A (acidic nuclear phosphoprotein 32 family member A): Acidic leucine-rich nuclear phosphoprotein 32 family member A
- ANP32B (acidic nuclear phosphoprotein 32 family member B): Acidic leucine-rich nuclear phosphoprotein 32 family member B
- PTMA (prothymosin alpha): Prothymosin alpha
- RAB11A (RAB11A, member RAS oncogene family): Ras-related protein Rab-11A
